Set: ACYL_LIPID_METABOLISM_FAMILY_MONOACYLGLYCEROL_LIPASE
Species: Arabidopsis thaliana
Database: PlantGSEA
Description: Acyl Lipid Metabolism Family ,Monoacylglycerol Lipase
Collection: other

Genes (13):
AT1G11090, AT1G18360, AT1G73480, AT1G77420, AT2G39400, AT2G39410, AT2G39420, AT2G47630, AT3G55180, AT3G55190, AT5G11650, AT5G16120, LysoPL2
